MNXR145757: NADH dehydrogenase cytosolicmitochondrial

Reaction: NADH [side 1] + ubiquinone-6 [side 2] + H(+) [side 1] = ubiquinol-6 [side 2] + NAD(+) [side 1]
Mass and charge balanced. Transport between compartments.
Compounds:
- NADH (MNXM10; chebi:57945), C21H27N7O14P2, charge -2, SMILES NC(=O)C1=CN([C@@H]2O[C@H](COP(=O)([O-])OP(=O)([O-])OC[C@H]3O[C@@H](N4C=NC5=C4N=CN=C5N)[C@H](O)[C@@H]3O)[C@@H](O)[C@H]2O)C=CC1
- ubiquinone-6 (MNXM1371361; chebi:52971), C39H58O4, charge 0, SMILES COC1=C(OC)C(=O)C(C/C=C(\C)CC/C=C(\C)CC/C=C(\C)CC/C=C(\C)CC/C=C(\C)CCC=C(C)C)=C(C)C1=O
- H(+) (MNXM1; mnx:PROTON), H, charge 1, SMILES [H+]
- ubiquinol-6 (MNXM5319; chebi:52970), C39H60O4, charge 0, SMILES COC1=C(O)C(C)=C(C/C=C(\C)CC/C=C(\C)CC/C=C(\C)CC/C=C(\C)CC/C=C(\C)CCC=C(C)C)C(O)=C1OC
- NAD(+) (MNXM8; chebi:57540), C21H26N7O14P2, charge -1, SMILES NC(=O)C1=CC=C[N+]([C@@H]2O[C@H](COP(=O)([O-])OP(=O)([O-])OC[C@H]3O[C@@H](N4C=NC5=C4N=CN=C5N)[C@H](O)[C@@H]3O)[C@@H](O)[C@H]2O)=C1
EC numbers: 1.6.99.3 (Deleted entry)

The same reaction in each source database:
- BiGG NADH2_u6cm (NADH dehydrogenase cytosolicmitochondrial): Nicotinamide adenine dinucleotide [cytosol] + Ubiquinol 6 C39H60O4 [mitochondrion] = H+ [cytosol] + Nicotinamide adenine dinucleotide - reduced [cytosol] + Ubiquinone 6 C39H58O4 [mitochondrion]
- ModelSEED rxn09524 (NADH dehydrogenase, cytosolic/mitochondrial; NADH dehydrogenase; NADH2-u6cm): NADH [inside] + H+ [inside] + Ubiquinone-6 [outside] = NAD [inside] + Ubiquinol-6 [outside]
